Taste transduction
Signed signalling graph, receptors to effectors. Organism: Homo sapiens.

ATP activates (+) P2RY4; P2RX2; P2RY1; P2RX3
P2RX3 activates (+) Ligand-gated ion channel
P2RY1 activates (+) Blood coagulation
1D-myo-inositol 1,4,5-trisphosphate activates (+) ITPR3; PLCB2
ITPR3 activates (+) calcium atom
calcium atom activates (+) TRPM5
TRPM5 activates (+) Ligand-gated ion channel
guanosine 5'-monophosphate activates (+) TAS1R1 TAS1R3; GRM1
gamma-aminobutyric acid activates (+) GABRA1; GABBR1
GABRA1 (any of GABRA1, GABRA2, GABRA3, GABRA4, GABRA5, GABRA6) activates (+) Ligand-gated ion channel
serotonin activates (+) HTR1A; HTR3C
HTR3C (any of HTR3C, HTR3D, HTR3E, HTR3A, HTR3B) activates (+) Ligand-gated ion channel
HTR1A (any of HTR1A, HTR1B, HTR1D, HTR1E, HTR1F) activates (+) Behavior
IMP activates (+) TAS1R1 TAS1R3; GRM1
L-glutamic acid activates (+) TAS1R1 TAS1R3; GRM1
TAS1R1 TAS1R3 activates (+) GNB3
GNB3 (any of GNB3, GNAT3, GNG13) activates (+) PDE1A; PLCB2
Saccharin sodium activates (+) TAS1R2 TAS1R3
sucrose activates (+) TAS1R2 TAS1R3
SCN2A (any of SCN2A, SCN3A, SCN9A) activates (+) CALHM1
hydrogen chloride activates (+) PKD1L3 PKD2L1
HCN4 (any of HCN4, SCN2A) activates (+) KCNK5
KCNK5 activates (+) CACNA1A
CACNA1A (any of CACNA1A, CACNA1C) activates (+) calcium atom
acetylcholine activates (+) CHRM3
CHRM3 activates (+) CALHM1
CALHM1 activates (+) Ion channel
D-phenylalanine activates (+) TAS1R2 TAS1R3
TAS1R2 TAS1R3 activates (+) GNB3
GNB3 (any of GNB3, GNAT3, GNG13) activates (+) PDE1A; ADCY6; PLCB2
PLCB2 activates (+) Lipid degradation
ADCY6 (any of ADCY6, ADCY8, ADCY4) activates (+) 3',5'-cyclic AMP
3',5'-cyclic AMP activates (+) PRKACA
PRKACA (any of PRKACA, PRKACB, PRKACG) activates (+) Angiogenesis
citrate(3-) activates (+) PKD1L3 PKD2L1
(S)-malate(2-) activates (+) PKD1L3 PKD2L1
PKD1L3 PKD2L1 activates (+) Ion channel

Genes (53): ADCY4, ADCY6, ADCY8, CACNA1A, CACNA1C, CALHM1, CHRM3, GABBR1, GABBR2, GABRA1, GABRA2, GABRA3, GABRA4, GABRA5, GABRA6, GNAT3, GNB3, GNG13, GRM1, GRM4, HCN4, HTR1A, HTR1B, HTR1D, HTR1E, HTR1F, HTR3A, HTR3B, HTR3C, HTR3D, HTR3E, ITPR3, KCNK5, P2RX2, P2RX3, P2RY1, P2RY4, PDE1A, PDE1B, PDE1C, PKD1L3, PKD2L1, PLCB2, PRKACA, PRKACB, PRKACG, SCN2A, SCN3A, SCN9A, TAS1R1, TAS1R2, TAS1R3, TRPM5